Pathway: selenocysteinyl-tRNA(Sec) biosynthesis
Organism: Thermus thermophilus (strain ATCC BAA-163 / DSM 7039 / HB27)

Class: Aminoacyl-tRNA biosynthesis

Sub-pathway: L-seryl-tRNA(Sec) from L-serine and tRNA(Sec)
Step 1 of 1: Serine--tRNA ligase, gene serS (TT_C0520), UniProt P34945, EC 6.1.1.11
  tRNA(Ser) + L-serine + ATP = L-seryl-tRNA(Ser) + AMP + diphosphate + H(+) [RHEA:12292]
  tRNA(Sec) + L-serine + ATP = L-seryl-tRNA(Sec) + AMP + diphosphate + H(+) [RHEA:42580]
  Location: Cytoplasm
  Function: Catalyzes the attachment of serine to tRNA(Ser). Is also probably able to aminoacylate tRNA(Sec) with serine, to form the misacylated tRNA L-seryl-tRNA(Sec), which will be further converted into selenocysteinyl-tRNA(Sec).
